Ortholog: fanconi anemia group A protein
KEGG ortholog K10888
Symbol: FANCA

[Pathways]
* Fanconi anemia pathway (map03460)

[Diseases]
* Fanconi anemia (H00238)

[Functional classification]
* KEGG Orthology (KO) > Brite Hierarchies > Protein families: genetic information processing > DNA repair and recombination proteins
* DNA repair and recombination proteins > Eukaryotic type > DSBR (double strand breaks repair) > FA (Fanconi anemia) pathway > FA core complex

[Genes in model organisms]
* Homo sapiens (human): FANCA
* Mus musculus (house mouse): Fanca
* Rattus norvegicus (rat): Fanca
* Danio rerio (zebrafish): fanca

[References]
* Collins NB et al. ATR-dependent phosphorylation of FANCA on serine 1449 after DNA damage is important for FA pathway function. Blood 113:2181-90 (2009) doi:10.1182/blood-2008-05-154294
